Organism: Homo sapiens
Type: enzyme
Location: Cell membrane; Multi-pass membrane protein
General function: Involved in G-protein coupled receptor protein signaling pathway
Specific function: Orphan receptor
Domains: 7tm_1 (PF00001)

## Associated metabolites
Sulindac (PMID 15563582)

## Gene Ontology
Component: cell part; membrane part; intrinsic to membrane; integral to membrane
Function: molecular transducer activity; signal transducer activity; receptor activity; peptide receptor activity; peptide receptor activity, g-protein coupled; n-formyl peptide receptor activity
Process: signaling; signaling pathway; cell surface receptor linked signaling pathway; g-protein coupled receptor protein signaling pathway

## References
PMID 15489334, PMID 16554811, PMID 10036181, PMID 9973380

Protein: Putative G-protein coupled receptor 44 (gene GPR44, UniProt Q9Y5Y4, HMDBP02504, locus 11q12-q13.3); also called CD294 antigen, Chemoattractant receptor-homologous molecule expressed on Th2 cells